Organism: Mus musculus
Source: iPTMnet
Note: the organism is that of the substrates

Substrates (phosphorylation sites) (2):
- Ptpn6 (protein tyrosine phosphatase, non-receptor type 6): Y536 (SIGNOR); PMID 8114715
- Zap70 (zeta-chain (TCR) associated protein kinase): Y318 (SIGNOR); PMID 10037717

Enzyme: Lck
